MNXR129471: tripeptide aminopeptidase

Reaction: Ala-Tyr (MNXM1368453) + glycine (MNXM29) = Glycyl-L-alanyl-L-tyrosine (MNXM167864) + H2O (WATER)
Not balanced or not checked.
Compounds:
- Ala-Tyr (MNXM1368453; chebi:73395), C12H16N2O4, charge 0, SMILES C[C@H](N)C(=O)N[C@@H](CC1=CC=C(O)C=C1)C(=O)O
- glycine (MNXM29; chebi:57305), C2H5NO2, charge 0, SMILES [NH3+]CC(=O)[O-]
- Glycyl-L-alanyl-L-tyrosine (MNXM167864; sabiorkM:25005)
- H2O (WATER; mnx:WATER), H2O, charge 0, SMILES [H]O[H]
EC numbers: 3.4.11.4 (tripeptide aminopeptidase)

The same reaction in each source database:
- SABIO-RK 10137: H2O + Glycyl-L-alanyl-L-tyrosine = Glycine + L-Alanyl-L-tyrosine
